Phospholipid metabolism in Rattus norvegicus (Rat)

Class: Lipid metabolism

Member: Lysophosphatidylcholine acyltransferase 1, gene Lpcat1, UniProt Q1HAQ0, EC 2.3.1.23, 2.3.1.51, 2.3.1.25, 2.3.1.67
  a 1-acyl-sn-glycero-3-phosphocholine + an acyl-CoA = a 1,2-diacyl-sn-glycero-3-phosphocholine + CoA [RHEA:12937] PMID:16864775
  a 1-O-alkyl-sn-glycero-3-phosphocholine + acetyl-CoA = a 1-O-alkyl-2-acetyl-sn-glycero-3-phosphocholine + CoA [RHEA:18461]
  a 1-acyl-sn-glycero-3-phosphate + an acyl-CoA = a 1,2-diacyl-sn-glycero-3-phosphate + CoA [RHEA:19709] PMID:16864775
  a 1-O-(1Z-alkenyl)-sn-glycero-3-phosphocholine + an acyl-CoA = a 1-O-(1Z-alkenyl)-2-acyl-sn-glycero-3-phosphocholine + CoA [RHEA:10344]
  1-acyl-sn-glycero-3-phospho-(1'-sn-glycerol) + an acyl-CoA => a 1,2-diacyl-sn-glycero-3-phospho-(1'-sn-glycerol) + CoA [RHEA:33203] PMID:16864775
  a 1-acyl-sn-glycero-3-phosphocholine + hexadecanoyl-CoA => 1-acyl-2-hexadecanoyl-sn-glycero-3-phosphocholine + CoA [RHEA:37803] PMID:16864775
  a 1-acyl-sn-glycero-3-phosphate + hexadecanoyl-CoA => 1-acyl-2-hexadecanoyl-sn-glycero-3-phosphate + CoA [RHEA:33315] PMID:16864775
  1-acyl-sn-glycero-3-phospho-(1'-sn-glycerol) + hexadecanoyl-CoA => 1-acyl-2-hexadecanoyl-sn-glycero-3-phospho-(1'-sn-glycerol) + CoA [RHEA:37807] PMID:16864775
  1-hexadecanoyl-sn-glycero-3-phosphocholine + hexadecanoyl-CoA => 1,2-dihexadecanoyl-sn-glycero-3-phosphocholine + CoA [RHEA:35983]
  1-O-hexadecyl-sn-glycero-3-phosphocholine + hexadecanoyl-CoA => 1-O-hexadecyl-2-hexadecanoyl-sn-glycero-3-phosphocholine + CoA [RHEA:37811]
  a 1-O-(1Z-alkenyl)-sn-glycero-3-phosphocholine + hexadecanoyl-CoA => 1-O-(1Z)-alkenyl-2-hexadecanoyl-sn-glycero-3-phosphocholine + CoA [RHEA:37819]
  1-hexadecanoyl-sn-glycero-3-phospho-(1'-sn-glycerol) + hexadecanoyl-CoA => 1,2-dihexadecanoyl-sn-glycero-3-phospho-(1'-sn-glycerol) + CoA [RHEA:35851]
  1-dodecanoyl-sn-glycero-3-phosphocholine + hexadecanoyl-CoA => 1-dodecanoyl-2-hexadecanoyl-sn-glycero-3-phosphocholine + CoA [RHEA:37511]
  1-tetradecanoyl-sn-glycero-3-phosphocholine + hexadecanoyl-CoA => 1-tetradecanoyl-2-hexadecanoyl-sn-glycero-3-phosphocholine + CoA [RHEA:37655]
  1-O-octadecyl-sn-glycero-3-phosphocholine + hexadecanoyl-CoA => 1-O-octadecyl-2-hexadecanoyl-sn-glycero-3-phosphocholine + CoA [RHEA:37839]
  1-octadecanoyl-sn-glycero-3-phosphocholine + hexadecanoyl-CoA => 1-octadecanoyl-2-hexadecanoyl-sn-glycero-3-phosphocholine + CoA [RHEA:37527]
  1-(9Z-octadecenoyl)-sn-glycero-3-phosphocholine + hexadecanoyl-CoA => 1-(9Z-octadecenoyl)-2-hexadecanoyl-sn-glycero-3-phosphocholine + CoA [RHEA:37383]
  1-eicosanoyl-sn-glycero-3-phosphocholine + hexadecanoyl-CoA => 1-eicosanoyl-2-hexadecanoyl-sn-glycero-3-phosphocholine + CoA [RHEA:37843]
  hexanoyl-CoA + 1-hexadecanoyl-sn-glycero-3-phosphocholine => 1-hexadecanoyl-2-hexanoyl-sn-glycero-3-phosphocholine + CoA [RHEA:37855]
  octanoyl-CoA + 1-hexadecanoyl-sn-glycero-3-phosphocholine => 1-hexadecanoyl-2-octanoyl-sn-glycero-3-phosphocholine + CoA [RHEA:37859]
  decanoyl-CoA + 1-hexadecanoyl-sn-glycero-3-phosphocholine => 1-hexadecanoyl-2-decanoyl-sn-glycero-3-phosphocholine + CoA [RHEA:37863]
  dodecanoyl-CoA + 1-hexadecanoyl-sn-glycero-3-phosphocholine => 1-hexadecanoyl-2-dodecanoyl-sn-glycero-3-phosphocholine + CoA [RHEA:37515]
  tetradecanoyl-CoA + 1-hexadecanoyl-sn-glycero-3-phosphocholine => 1-hexadecanoyl-2-tetradecanoyl-sn-glycero-3-phosphocholine + CoA [RHEA:37867]
  1-hexadecanoyl-sn-glycero-3-phosphocholine + (9Z)-octadecenoyl-CoA => 1-hexadecanoyl-2-(9Z-octadecenoyl)-sn-glycero-3-phosphocholine + CoA [RHEA:35991]
  (9Z,12Z)-octadecadienoyl-CoA + 1-hexadecanoyl-sn-glycero-3-phosphocholine => 1-hexadecanoyl-2-(9Z,12Z-octadecadienoyl)-sn-glycero-3-phosphocholine + CoA [RHEA:35995]
  (4Z,7Z,10Z,13Z,16Z,19Z)-docosahexaenoyl-CoA + 1-hexadecanoyl-sn-glycero-3-phosphocholine => 1-hexadecanoyl-2-(4Z,7Z,10Z,13Z,16Z,19Z-docosahexaenoyl)-sn-glycero-3-phosphocholine + CoA [RHEA:37475]
  1-hexadecanoyl-sn-glycero-3-phosphocholine + acetyl-CoA => 1-hexadecanoyl-2-acetyl-sn-glycero-3-phosphocholine + CoA [RHEA:37703]
  eicosanoyl-CoA + 1-hexadecanoyl-sn-glycero-3-phosphocholine => 1-hexadecanoyl-2-eicosanoyl-sn-glycero-3-phosphocholine + CoA [RHEA:43264]
  1-O-hexadecyl-sn-glycero-3-phosphocholine + acetyl-CoA => 1-O-hexadecyl-2-acetyl-sn-glycero-3-phosphocholine + CoA [RHEA:37719]
  Regulation: Activity is stimulated by Mg(2+) or Mn(2+).
  Location: Endoplasmic reticulum membrane; Single-pass type II membrane protein. Golgi apparatus membrane; Single-pass type II membrane protein. Cell membrane; Single-pass type II membrane protein. Lipid droplet
  Function: Exhibits acyltransferase activity (PubMed:16864775). Exhibits acetyltransferase activity (By similarity). Activity is calcium-independent (By similarity). Catalyzes the conversion of lysophosphatidylcholine (1-acyl-sn-glycero-3-phosphocholine or LPC) into phosphatidylcholine (1,2-diacyl-sn-glycero-3-phosphocholine or PC) (PubMed:16864775). Catalyzes the conversion 1-acyl-sn-glycerol-3-phosphate (lysophosphatidic acid or LPA) into 1,2-diacyl-sn-glycerol-3-phosphate (phosphatidic acid or PA) by incorporating an acyl moiety at the sn-2 position of the glycerol backbone (PubMed:16864775). Displays a clear preference for saturated fatty acyl-CoAs, and 1-myristoyl or 1-palmitoyl LPC as acyl donors and acceptors, respectively (By similarity). Involved in platelet-activating factor (PAF) biosynthesis by catalyzing the conversion of the PAF precursor, 1-O-alkyl-sn-glycero-3-phosphocholine (lyso-PAF) into 1-O-alkyl-2-acetyl-sn-glycero-3-phosphocholine (PAF) (By similarity). May synthesize phosphatidylcholine in pulmonary surfactant, thereby playing a pivotal role in respiratory physiology (PubMed:16864775). Involved in the regulation of lipid droplet number and size (By similarity).
Member: Lysophosphatidylcholine acyltransferase 2, gene Lpcat2, UniProt P0C1Q3, EC 2.3.1.23, 2.3.1.51, 2.3.1.25, 2.3.1.67
  a 1-acyl-sn-glycero-3-phosphocholine + an acyl-CoA = a 1,2-diacyl-sn-glycero-3-phosphocholine + CoA [RHEA:12937]
  a 1-O-alkyl-sn-glycero-3-phosphocholine + acetyl-CoA = a 1-O-alkyl-2-acetyl-sn-glycero-3-phosphocholine + CoA [RHEA:18461]
  a 1-acyl-sn-glycero-3-phosphate + an acyl-CoA = a 1,2-diacyl-sn-glycero-3-phosphate + CoA [RHEA:19709]
  a 1-O-(1Z-alkenyl)-sn-glycero-3-phosphocholine + an acyl-CoA = a 1-O-(1Z-alkenyl)-2-acyl-sn-glycero-3-phosphocholine + CoA [RHEA:10344]
  1-hexadecanoyl-sn-glycero-3-phosphate + (9Z)-octadecenoyl-CoA => 1-hexadecanoyl-2-(9Z-octadecenoyl)-sn-glycero-3-phosphate + CoA [RHEA:33187]
  1-(9Z-octadecenoyl)-sn-glycero-3-phosphate + (9Z)-octadecenoyl-CoA => 1,2-di-(9Z-octadecenoyl)-sn-glycero-3-phosphate + CoA [RHEA:37131]
  1-(9Z-octadecenoyl)-sn-glycero-3-phosphate + hexadecanoyl-CoA => 1-(9Z)-octadecenoyl-2-hexadecanoyl-sn-glycero-3-phosphate + CoA [RHEA:37143]
  1-heptadecanoyl-sn-glycero-3-phosphate + (9Z)-octadecenoyl-CoA => 1-heptadecanoyl-2-(9Z)-octadecenoyl-sn-glycero-3-phosphate + CoA [RHEA:37151]
  1-octadecanoyl-sn-glycero-3-phosphate + (9Z)-octadecenoyl-CoA => 1-octadecanoyl-2-(9Z-octadecenoyl)-sn-glycero-3-phosphate + CoA [RHEA:37163]
  heptadecanoyl-CoA + 1-(9Z-octadecenoyl)-sn-glycero-3-phosphate => 1-(9Z)-octadecenoyl-2-heptadecanoyl-sn-glycero-3-phosphate + CoA [RHEA:37155]
  1-(9Z-octadecenoyl)-sn-glycero-3-phosphate + (9Z,12Z)-octadecadienoyl-CoA => 1-(9Z)-octadecenoyl-2-(9Z,12Z)-octadecadienoyl-sn-glycero-3-phosphate + CoA [RHEA:37159]
  1-(9Z-octadecenoyl)-sn-glycero-3-phosphate + tetradecanoyl-CoA => 1-(9Z)-octadecenoyl-2-tetradecanoyl-sn-glycero-3-phosphate + CoA [RHEA:37171]
  pentadecanoyl-CoA + 1-(9Z-octadecenoyl)-sn-glycero-3-phosphate => 1-(9Z)-octadecenoyl-2-pentadecanoyl-sn-glycero-3-phosphate + CoA [RHEA:37175]
  nonadecanoyl-CoA + 1-(9Z-octadecenoyl)-sn-glycero-3-phosphate => 1-(9Z)-octadecenoyl-2-nonadecanoyl-sn-glycero-3-phosphate + CoA [RHEA:37595]
  1-hexadecanoyl-sn-glycero-3-phosphocholine + (9Z)-octadecenoyl-CoA => 1-hexadecanoyl-2-(9Z-octadecenoyl)-sn-glycero-3-phosphocholine + CoA [RHEA:35991]
  1-O-hexadecyl-sn-glycero-3-phosphocholine + acetyl-CoA => 1-O-hexadecyl-2-acetyl-sn-glycero-3-phosphocholine + CoA [RHEA:37719]
  1-O-octadecyl-sn-glycero-3-phosphocholine + acetyl-CoA => 1-O-octadecyl-2-acetyl-sn-glycero-3-phosphocholine + CoA [RHEA:37699]
  1-hexadecanoyl-sn-glycero-3-phosphocholine + acetyl-CoA => 1-hexadecanoyl-2-acetyl-sn-glycero-3-phosphocholine + CoA [RHEA:37703]
  1-octadecanoyl-sn-glycero-3-phosphocholine + acetyl-CoA => 1-octadecanoyl-2-acetyl-sn-glycero-3-phosphocholine + CoA [RHEA:37707]
  a 1-O-(1Z-alkenyl)-sn-glycero-3-phosphocholine + acetyl-CoA => 1-O-(1Z)-alkenyl-2-acetyl-sn-glycero-3-phosphocholine + CoA [RHEA:37711]
  1-O-octadecyl-sn-glycero-3-phosphocholine + (5Z,8Z,11Z,14Z)-eicosatetraenoyl-CoA => 1-O-octadecyl-2-(5Z,8Z,11Z,14Z)-eicosatetraenoyl-sn-glycero-3-phosphocholine + CoA [RHEA:37747]
  Location: Endoplasmic reticulum membrane; Single-pass type II membrane protein. Golgi apparatus membrane; Single-pass type II membrane protein. Cell membrane; Single-pass type II membrane protein. Lipid droplet
  Function: Exhibits both acyltransferase and acetyltransferase activities (By similarity). Activity is calcium-dependent (By similarity). Catalyzes the conversion of lysophosphatidylcholine (1-acyl-sn-glycero-3-phosphocholine or LPC) into phosphatidylcholine (1,2-diacyl-sn-glycero-3-phosphocholine or PC) (By similarity). Catalyzes the conversion 1-acyl-sn-glycerol-3-phosphate (lysophosphatidic acid or LPA) into 1,2-diacyl-sn-glycerol-3-phosphate (phosphatidic acid or PA) by incorporating an acyl moiety at the sn-2 position of the glycerol backbone (By similarity). Involved in platelet-activating factor (PAF) biosynthesis by catalyzing the conversion of the PAF precursor, 1-O-alkyl-sn-glycero-3-phosphocholine (lyso-PAF) into 1-O-alkyl-2-acetyl-sn-glycero-3-phosphocholine (PAF) (By similarity). Also converts lyso-PAF to 1-O-alkyl-2-acyl-sn-glycero-3-phosphocholine (PC), a major component of cell membranes and a PAF precursor (By similarity). Under resting conditions, acyltransferase activity is preferred (By similarity). Upon acute inflammatory stimulus, acetyltransferase activity is enhanced and PAF synthesis increases (By similarity). Involved in the regulation of lipid droplet number and size (By similarity).
Member: Lysophosphatidylcholine acyltransferase 2B, gene Lpcat2b, UniProt Q4V8A1, EC 2.3.1.-
  Location: Membrane; Multi-pass membrane protein
  Function: Probable acetyltransferase.
Member: Lysophospholipid acyltransferase 5, gene Lpcat3, UniProt Q5FVN0, EC 2.3.1.-, 2.3.1.23, 2.3.1.n7, 2.3.1.n6
  a 1-acyl-sn-glycero-3-phosphocholine + an acyl-CoA => a 1,2-diacyl-sn-glycero-3-phosphocholine + CoA [RHEA:12937]
  a 1-acyl-sn-glycero-3-phosphoethanolamine + an acyl-CoA => a 1,2-diacyl-sn-glycero-3-phosphoethanolamine + CoA [RHEA:32995]
  a 1-acyl-sn-glycero-3-phospho-L-serine + an acyl-CoA => a 1,2-diacyl-sn-glycero-3-phospho-L-serine + CoA [RHEA:33191]
  (9Z,12Z)-octadecadienoyl-CoA + a 1-acyl-sn-glycero-3-phosphocholine => 1-acyl-2-(9Z,12Z)-octadecadienoyl-sn-glycero-3-phosphocholine + CoA [RHEA:37563]
  a 1-acyl-sn-glycero-3-phosphocholine + (5Z,8Z,11Z,14Z)-eicosatetraenoyl-CoA => 1-acyl-2-(5Z,8Z,11Z,14Z-eicosatetraenoyl)-sn-glycero-3-phosphocholine + CoA [RHEA:37559]
  dodecanoyl-CoA + 1-hexadecanoyl-sn-glycero-3-phosphocholine => 1-hexadecanoyl-2-dodecanoyl-sn-glycero-3-phosphocholine + CoA [RHEA:37515]
  octadecanoyl-CoA + 1-hexadecanoyl-sn-glycero-3-phosphocholine => 1-hexadecanoyl-2-octadecanoyl-sn-glycero-3-phosphocholine + CoA [RHEA:35987]
  1-dodecanoyl-sn-glycero-3-phosphocholine + hexadecanoyl-CoA => 1-dodecanoyl-2-hexadecanoyl-sn-glycero-3-phosphocholine + CoA [RHEA:37511]
  1-tetradecanoyl-sn-glycero-3-phosphocholine + hexadecanoyl-CoA => 1-tetradecanoyl-2-hexadecanoyl-sn-glycero-3-phosphocholine + CoA [RHEA:37655]
  1-hexadecanoyl-sn-glycero-3-phosphocholine + hexadecanoyl-CoA => 1,2-dihexadecanoyl-sn-glycero-3-phosphocholine + CoA [RHEA:35983]
  1-octadecanoyl-sn-glycero-3-phosphocholine + hexadecanoyl-CoA => 1-octadecanoyl-2-hexadecanoyl-sn-glycero-3-phosphocholine + CoA [RHEA:37527]
  1-(9Z-octadecenoyl)-sn-glycero-3-phosphocholine + hexadecanoyl-CoA => 1-(9Z-octadecenoyl)-2-hexadecanoyl-sn-glycero-3-phosphocholine + CoA [RHEA:37383]
  (9Z)-hexadecenoyl-CoA + 1-hexadecanoyl-sn-glycero-3-phosphocholine => 1-hexadecanoyl-2-(9Z-hexadecenoyl)-sn-glycero-3-phosphocholine + CoA [RHEA:37207]
  1-hexadecanoyl-sn-glycero-3-phosphocholine + (9Z)-octadecenoyl-CoA => 1-hexadecanoyl-2-(9Z-octadecenoyl)-sn-glycero-3-phosphocholine + CoA [RHEA:35991]
  (9Z,12Z)-octadecadienoyl-CoA + 1-hexadecanoyl-sn-glycero-3-phosphocholine => 1-hexadecanoyl-2-(9Z,12Z-octadecadienoyl)-sn-glycero-3-phosphocholine + CoA [RHEA:35995]
  1-dodecanoyl-sn-glycero-3-phosphocholine + (5Z,8Z,11Z,14Z)-eicosatetraenoyl-CoA => 1-dodecanoyl-2-(5Z,8Z,11Z,14Z)-eicosatetraenoyl-sn-glycero-3-phosphocholine + CoA [RHEA:37483]
  (5Z,8Z,11Z,14Z)-eicosatetraenoyl-CoA + 1-hexadecanoyl-sn-glycero-3-phosphocholine => 1-hexadecanoyl-2-(5Z,8Z,11Z,14Z-eicosatetraenoyl)-sn-glycero-3-phosphocholine + CoA [RHEA:35999]
  1-octadecanoyl-sn-glycero-3-phosphocholine + (5Z,8Z,11Z,14Z)-eicosatetraenoyl-CoA => 1-octadecanoyl-2-(5Z,8Z,11Z,14Z-eicosatetraenoyl)-sn-glycero-3-phosphocholine + CoA [RHEA:37479]
  1-eicosanoyl-sn-glycero-3-phosphocholine + (5Z,8Z,11Z,14Z)-eicosatetraenoyl-CoA => 1-eicosanoyl-2-(5Z,8Z,11Z,14Z)-eicosatetraenoyl-sn-glycero-3-phosphocholine + CoA [RHEA:37487]
  1-(9Z-octadecenoyl)-sn-glycero-3-phosphocholine + (9Z)-octadecenoyl-CoA => 1,2-di-(9Z-octadecenoyl)-sn-glycero-3-phosphocholine + CoA [RHEA:37387]
  1-(9Z-octadecenoyl)-sn-glycero-3-phosphocholine + (9Z,12Z)-octadecadienoyl-CoA => 1-(9Z)-octadecenoyl-2-(9Z,12Z)-octadecadienoyl-sn-glycero-3-phosphocholine + CoA [RHEA:37391]
  1-(9Z-octadecenoyl)-sn-glycero-3-phosphocholine + (5Z,8Z,11Z,14Z)-eicosatetraenoyl-CoA => 1-(9Z)-octadecenoyl-2-(5Z,8Z,11Z,14Z)-icosatetraenoyl-sn-glycero-3-phosphocholine + CoA [RHEA:37395]
  a 1-acyl-sn-glycero-3-phosphoethanolamine + (9Z,12Z)-octadecadienoyl-CoA => 1-acyl-2-(9Z,12Z)-octadecadienoyl-sn-glycero-3-phosphoethanolamine + CoA [RHEA:37579]
  1-(9Z-octadecenoyl)-sn-glycero-3-phosphoethanolamine + (9Z,12Z)-octadecadienoyl-CoA => 1-(9Z)-octadecenoyl-2-(9Z,12Z)-octadecadienoyl-sn-glycero-3-phosphoethanolamine + CoA [RHEA:37503]
  1-(10Z-heptadecenoyl)-sn-glycero-3-phosphoethanolamine + (9Z,12Z)-octadecadienoyl-CoA => 1-(10Z-heptadecenoyl)-2-(9Z,12Z-octadecadienoyl)-sn-glycero-3-phosphoethanolamine + CoA [RHEA:64228]
  a 1-acyl-sn-glycero-3-phosphoethanolamine + (5Z,8Z,11Z,14Z)-eicosatetraenoyl-CoA => 1-acyl-2-(5Z,8Z,11Z,14Z)-eicosatetraenoyl-sn-glycero-3-phosphoethanolamine + CoA [RHEA:37575]
  1-hexadecanoyl-sn-glycero-3-phosphoethanolamine + (5Z,8Z,11Z,14Z)-eicosatetraenoyl-CoA => 1-hexadecanoyl-2-(5Z,8Z,11Z,14Z-eicosatetraenoyl)-sn-glycero-3-phosphoethanolamine + CoA [RHEA:36023]
  1-(9Z-octadecenoyl)-sn-glycero-3-phosphoethanolamine + (5Z,8Z,11Z,14Z)-eicosatetraenoyl-CoA => 1-(9Z)-octadecenoyl-2-(5Z,8Z,11Z,14Z)-eicosatetraenoyl-sn-glycero-3-phosphoethanolamine + CoA [RHEA:37495]
  1-(10Z-heptadecenoyl)-sn-glycero-3-phosphoethanolamine + (5Z,8Z,11Z,14Z)-eicosatetraenoyl-CoA => 1-(10Z-heptadecenoyl)-2-(5Z,8Z,11Z,14Z-eicosatetraenoyl)-sn-glycero-3-phosphoethanolamine + CoA [RHEA:64204]
  a 1-O-(1Z-alkenyl)-sn-glycero-3-phosphoethanolamine + (5Z,8Z,11Z,14Z)-eicosatetraenoyl-CoA => 1-O-(1Z)-alkenyl-2-(5Z,8Z,11Z,14Z)-eicosatetraenoyl-sn-glycero-3-phosphoethanolamine + CoA [RHEA:37635]
  a 1-acyl-sn-glycero-3-phospho-L-serine + (9Z,12Z)-octadecadienoyl-CoA => 1-acyl-2-(9Z,12Z-octadecadienoyl)-sn-glycero-3-phospho-L-serine + CoA [RHEA:37567]
  a 1-acyl-sn-glycero-3-phospho-L-serine + (5Z,8Z,11Z,14Z)-eicosatetraenoyl-CoA => 1-acyl-2-(5Z,8Z,11Z,14Z-eicosatetraenoyl)-sn-glycero-3-phospho-L-serine + CoA [RHEA:37571]
  1-hexadecanoyl-sn-glycero-3-phospho-L-serine + (9Z)-octadecenoyl-CoA => 1-hexadecanoyl-2-(9Z-octadecenoyl)-sn-glycero-3-phospho-L-serine + CoA [RHEA:37531]
  1-(9Z-octadecenoyl)-sn-glycero-3-phospho-L-serine + (9Z)-octadecenoyl-CoA => 1,2-di-(9Z)-octadecenoyl-sn-glycero-3-phospho-L-serine + CoA [RHEA:37407]
  1-hexadecanoyl-sn-glycero-3-phospho-L-serine + (9Z,12Z)-octadecadienoyl-CoA => 1-hexadecanoyl-2-(9Z,12Z-octadecadienoyl)-sn-glycero-3-phospho-L-serine + CoA [RHEA:37535]
  1-(9Z-octadecenoyl)-sn-glycero-3-phospho-L-serine + (9Z,12Z)-octadecadienoyl-CoA => 1-(9Z-octadecenoyl)-2-(9Z,12Z-octadienoyl)-sn-glycero-3-phospho-L-serine + CoA [RHEA:37375]
  1-hexadecanoyl-sn-glycero-3-phospho-L-serine + (5Z,8Z,11Z,14Z)-eicosatetraenoyl-CoA => 1-hexadecanoyl-2-(5Z,8Z,11Z,14Z-eicosatetraenoyl)-sn-glycero-3-phospho-L-serine + CoA [RHEA:37539]
  1-(9Z-octadecenoyl)-sn-glycero-3-phospho-L-serine + (5Z,8Z,11Z,14Z)-eicosatetraenoyl-CoA => 1-(9Z-octadecenoyl)-2-(5Z,8Z,11Z,14Z-eicosatetraenoyl)-sn-glycero-3-phospho-L-serine + CoA [RHEA:37379]
  Location: Endoplasmic reticulum membrane; Multi-pass membrane protein
  Function: Lysophospholipid O-acyltransferase (LPLAT) that catalyzes the reacylation step of the phospholipid remodeling process also known as the Lands cycle. Catalyzes transfer of the fatty acyl chain from fatty acyl-CoA to 1-acyl lysophospholipid to form various classes of phospholipids. Converts 1-acyl lysophosphatidylcholine (LPC) into phosphatidylcholine (PC) (LPCAT activity), 1-acyl lysophosphatidylserine (LPS) into phosphatidylserine (PS) (LPSAT activity) and 1-acyl lysophosphatidylethanolamine (LPE) into phosphatidylethanolamine (PE) (LPEAT activity). Favors polyunsaturated fatty acyl-CoAs as acyl donors compared to saturated fatty acyl-CoAs (By similarity). Has higher activity for LPC acyl acceptors compared to LPEs and LPSs. Can also transfer the fatty acyl chain from fatty acyl-CoA to 1-O-alkyl lysophospholipid or 1-O-alkenyl lysophospholipid with lower efficiency. Acts as a major LPC O-acyltransferase in liver and intestine. As a component of the liver X receptor/NR1H3 or NR1H2 signaling pathway, mainly catalyzes the incorporation of arachidonate into PCs of endoplasmic reticulum (ER) membranes, increasing membrane dynamics and enabling triacylglycerols transfer to nascent very low-density lipoprotein (VLDL) particles. Promotes processing of sterol regulatory protein SREBF1 in hepatocytes, likely by facilitating the translocation of SREBF1-SCAP complex from ER to the Golgi apparatus. Participates in mechanisms by which the liver X receptor/NR1H3 or NR1H2 signaling pathway counteracts lipid-induced ER stress response and inflammation. Down-regulates hepatic inflammation by limiting arachidonic acid availability for synthesis of inflammatory eicosanoids, such as prostaglandins. In enterocytes, acts as a component of a gut-brain feedback loop that coordinates dietary lipid absorption and food intake. Regulates the abundance of PCs containing linoleate and arachidonate in enterocyte membranes, enabling passive diffusion of fatty acids and cholesterol across the membrane for efficient chylomicron assembly. In the intestinal crypt, acts as a component of dietary-responsive phospholipid-cholesterol axis, regulating the biosynthesis of cholesterol and its mitogenic effects on intestinal stem cells (By similarity).
  Evidence for the pathway: by similarity
Member: Membrane-bound glycerophospholipid O-acyltransferase 2, gene Mboat2, UniProt Q3T1J2, EC 2.3.1.-, 2.3.1.51, 2.3.1.23, 2.3.1.n7
  a 1-acyl-sn-glycero-3-phosphocholine + an acyl-CoA => a 1,2-diacyl-sn-glycero-3-phosphocholine + CoA [RHEA:12937]
  a 1-acyl-sn-glycero-3-phosphoethanolamine + an acyl-CoA => a 1,2-diacyl-sn-glycero-3-phosphoethanolamine + CoA [RHEA:32995]
  a 1-acyl-sn-glycero-3-phosphate + an acyl-CoA => a 1,2-diacyl-sn-glycero-3-phosphate + CoA [RHEA:19709]
  (9Z)-hexadecenoyl-CoA + 1-hexadecanoyl-sn-glycero-3-phosphocholine => 1-hexadecanoyl-2-(9Z-hexadecenoyl)-sn-glycero-3-phosphocholine + CoA [RHEA:37207]
  1-hexadecanoyl-sn-glycero-3-phosphoethanolamine + (9Z)-octadecenoyl-CoA => 1-hexadecanoyl-2-(9Z-octadecenoyl)-sn-glycero-3-phosphoethanolamine + CoA [RHEA:36015]
  1-hexadecanoyl-sn-glycero-3-phosphoethanolamine + (9Z)-hexadecenoyl-CoA => 1-hexadecanoyl-2-(9Z)-hexadecenoyl-sn-glycero-3-phosphoethanolamine + CoA [RHEA:37419]
  1-(9Z-octadecenoyl)-sn-glycero-3-phospho-L-serine + hexadecanoyl-CoA => 1-(9Z)-octadecenoyl-2-hexadecanoyl-sn-glycero-3-phosphoserine + CoA [RHEA:37415]
  (9Z,12Z)-octadecadienoyl-CoA + 1-hexadecanoyl-sn-glycero-3-phosphocholine => 1-hexadecanoyl-2-(9Z,12Z-octadecadienoyl)-sn-glycero-3-phosphocholine + CoA [RHEA:35995]
  1-hexadecanoyl-sn-glycero-3-phosphocholine + (9Z)-octadecenoyl-CoA => 1-hexadecanoyl-2-(9Z-octadecenoyl)-sn-glycero-3-phosphocholine + CoA [RHEA:35991]
  1-hexadecanoyl-sn-glycero-3-phosphate + (9Z)-hexadecenoyl-CoA => 1-hexadecanoyl-2-[(9Z)-hexadec-9-enoyl]-sn-glycero-3-phosphate + CoA [RHEA:37223]
  1-hexadecanoyl-sn-glycero-3-phosphate + (9Z)-octadecenoyl-CoA => 1-hexadecanoyl-2-(9Z-octadecenoyl)-sn-glycero-3-phosphate + CoA [RHEA:33187]
  a 1-O-(1Z-alkenyl)-sn-glycero-3-phosphocholine + (9Z)-octadecenoyl-CoA => 1-O-(1Z)-alkenyl-2-(9Z)-octadecenoyl-sn-glycero-3-phosphocholine + CoA [RHEA:37627]
  a 1-O-(1Z-alkenyl)-sn-glycero-3-phosphoethanolamine + (9Z)-octadecenoyl-CoA => 1-O-(1Z)-alkenyl-2-(9Z)-octadecenoyl-sn-glycero-3-phosphoethanolamine + CoA [RHEA:37631]
  1-octadecanoyl-sn-glycero-3-phosphoethanolamine + (9Z)-octadecenoyl-CoA => 1-octadecanoyl-2-(9Z-octadecenoyl)-sn-glycero-3-phosphoethanolamine + CoA [RHEA:37523]
  1-octadecanoyl-sn-glycero-3-phosphocholine + (9Z)-octadecenoyl-CoA => 1-octadecanoyl-2-(9Z-octadecenoyl)-sn-glycero-3-phosphocholine + CoA [RHEA:37519]
  1-(9Z-octadecenoyl)-sn-glycero-3-phosphoethanolamine + (9Z)-octadecenoyl-CoA => 1,2-di-(9Z-octadecenoyl)-sn-glycero-3-phosphoethanolamine + CoA [RHEA:37499]
  Regulation: Partially inhibited by thimerosal.
  Location: Endoplasmic reticulum membrane; Multi-pass membrane protein
  Evidence for the pathway: by similarity
Member: Phospholipase A2 group V, gene Pla2g5, UniProt P51433, EC 3.1.1.4
  a 1,2-diacyl-sn-glycero-3-phosphocholine + H2O => a 1-acyl-sn-glycero-3-phosphocholine + a fatty acid + H(+) [RHEA:15801]
  1-hexadecanoyl-2-(9Z-octadecenoyl)-sn-glycero-3-phosphocholine + H2O => 1-hexadecanoyl-sn-glycero-3-phosphocholine + (9Z)-octadecenoate + H(+) [RHEA:38779]
  1-hexadecanoyl-2-(5Z,8Z,11Z,14Z-eicosatetraenoyl)-sn-glycero-3-phosphocholine + H2O => 1-hexadecanoyl-sn-glycero-3-phosphocholine + (5Z,8Z,11Z,14Z)-eicosatetraenoate + H(+) [RHEA:40427]
  1-hexadecanoyl-2-(9Z,12Z-octadecadienoyl)-sn-glycero-3-phosphoethanolamine + H2O => 1-hexadecanoyl-sn-glycero-3-phosphoethanolamine + (9Z,12Z)-octadecadienoate + H(+) [RHEA:40815]
  1-hexadecanoyl-2-(5Z,8Z,11Z,14Z-eicosatetraenoyl)-sn-glycero-3-phosphoethanolamine + H2O => 1-hexadecanoyl-sn-glycero-3-phosphoethanolamine + (5Z,8Z,11Z,14Z)-eicosatetraenoate + H(+) [RHEA:40431]
  1-octadecanoyl-2-(5Z,8Z,11Z,14Z-eicosatetraenoyl)-sn-glycero-3-phospho-(1D-myo-inositol) + H2O => 1-octadecanoyl-sn-glycero-3-phospho-(1D-myo-inositol) + (5Z,8Z,11Z,14Z)-eicosatetraenoate + H(+) [RHEA:41215]
  1-hexadecanoyl-2-(9Z-octadecenoyl)-sn-glycero-3-phosphoglycerol + H2O => 1-hexadecanoyl-sn-glycero-3-phosphoglycerol + (9Z)-octadecenoate + H(+) [RHEA:44524]
  N-hexadecanoyl-1,2-di-(9Z-octadecenoyl)-sn-glycero-3-phosphoethanolamine + H2O => N-hexadecanoyl-1-(9Z-octadecenoyl)-sn-glycero-3-phosphoethanolamine + (9Z)-octadecenoate + H(+) [RHEA:45424]
  1'-[1,2-di-(9Z-octadecenoyl)-sn-glycero-3-phospho]-3'-[1-(9Z-octadecenoyl)-sn-glycero-3-phospho]-glycerol + H2O => 1',3'-bis-[1-(9Z-octadecenoyl)-sn-glycero-3-phospho]-glycerol + (9Z)-octadecenoate + H(+) [RHEA:40467]
  1',3'-bis[1,2-di-(9Z-octadecenoyl)-sn-glycero-3-phospho]-glycerol + H2O => 1'-[1,2-di-(9Z-octadecenoyl)-sn-glycero-3-phospho]-3'-[1-(9Z-octadecenoyl)-sn-glycero-3-phospho]-glycerol + (9Z)-octadecenoate + H(+) [RHEA:40463]
  Cofactors: Ca(2+)
  Location: Secreted. Cell membrane. Cytoplasmic vesicle, phagosome. Recycling endosome. Golgi apparatus, cis-Golgi network. Golgi apparatus, trans-Golgi network
  Function: Secretory calcium-dependent phospholipase A2 that primarily targets extracellular phospholipids. Hydrolyzes the ester bond of the fatty acyl group attached at sn-2 position of phospholipids (phospholipase A2 activity), preferentially releasing fatty acyl groups with a low degree of unsaturation such as oleoyl (C18:1) and linoleoyl (C18:2) groups (By similarity). Hydrolyzes low-density lipoprotein (LDL) phospholipids releasing unsaturated fatty acids that drive macrophage polarization toward an M2 phenotype (By similarity). May act in an autocrine and paracrine manner. Contributes to lipid remodeling of cellular membranes at different subcellular locations and generation of lipid mediators involved in pathogen clearance. Cleaves sn-2 fatty acyl chains of cardiolipin, a major component of the inner membrane of mitochondria and bacterial membranes. Promotes phagocytosis of bacteria in macrophages through production of lysophosphatidylethanolamines. Displays bactericidal activity against Gram-positive bacteria by directly hydrolyzing phospholipids of the bacterial membrane (By similarity). Promotes phagocytosis and killing of ingested fungi likely through controlling phagosome-lysosome fusion and phagosome maturation (By similarity). Plays a role in biosynthesis of cysteinyl leukotrienes (CysLTs) in myeloid cells. In eosinophils, triggers perinuclear arachidonate release and LTC4 synthesis in a PLA2G4A-independent way. In neutrophils, amplifies CysLTs biosynthesis initiated by PLA2G4A (By similarity). Promotes immune complex clearance in macrophages via stimulating synthesis of CysLTs, which act through CYSLTR1 to trigger phagocytosis. May regulate antigen processing in antigen-presenting cells. In pulmonary macrophages regulates IL33 production required for activation of group 2 innate lymphoid cells (By similarity). May play a role in the biosynthesis of N-acyl ethanolamines that regulate energy metabolism. Hydrolyzes N-acyl phosphatidylethanolamines to N-acyl lysophosphatidylethanolamines, which are further cleaved by a lysophospholipase D to release N-acyl ethanolamines (By similarity).
  Evidence for the pathway: by similarity
Member: Phospholipid phosphatase 1, gene Plpp1, UniProt O08564, EC 3.1.3.-, 3.1.3.106, 3.1.3.4, 3.6.1.75
  a 1,2-diacyl-sn-glycero-3-phosphate + H2O => a 1,2-diacyl-sn-glycerol + phosphate [RHEA:27429] PMID:10359651, PMID:8663293
  1,2-dihexadecanoyl-sn-glycero-3-phosphate + H2O => 1,2-dihexadecanoyl-sn-glycerol + phosphate [RHEA:43236]
  1,2-di-(9Z-octadecenoyl)-sn-glycero-3-phosphate + H2O => 1,2-di-(9Z-octadecenoyl)-sn-glycerol + phosphate [RHEA:43244] PMID:8663293
  a monoacyl-sn-glycero-3-phosphate + H2O => a monoacylglycerol + phosphate [RHEA:46736] PMID:10359651, PMID:8663293
  (9Z)-octadecenoyl-sn-glycero-3-phosphate + H2O => (9Z-octadecenoyl)-glycerol + phosphate [RHEA:50884] PMID:8663293
  a 1-acyl-sn-glycero-3-phosphate + H2O => a 1-acyl-sn-glycerol + phosphate [RHEA:33155] PMID:8663293
  1-(9Z-octadecenoyl)-sn-glycero-3-phosphate + H2O => 1-(9Z-octadecenoyl)-sn-glycerol + phosphate [RHEA:39835]
  a 1,2-diacyl-sn-glycerol 3-diphosphate + H2O => a 1,2-diacyl-sn-glycero-3-phosphate + phosphate + H(+) [RHEA:27449] PMID:10359651
  sphing-4-enine 1-phosphate + H2O => sphing-4-enine + phosphate [RHEA:27518] PMID:10359651, PMID:8663293
  an N-acylsphing-4-enine 1-phosphate + H2O => an N-acylsphing-4-enine + phosphate [RHEA:33743] PMID:10359651, PMID:8663293
  N-(octanoyl)-sphing-4-enine-1-phosphate + H2O => N-octanoylsphing-4-enine + phosphate [RHEA:62040]
  N-(9Z-octadecenoyl)-ethanolamine phosphate + H2O => N-(9Z-octadecenoyl) ethanolamine + phosphate [RHEA:62160]
  1-hexadecanoyl-2-(9Z-octadecenoyl)-sn-glycero-3-phosphate + H2O => 1-hexadecanoyl-2-(9Z-octadecenoyl)-sn-glycerol + phosphate [RHEA:41255] PMID:10359651
  Regulation: Magnesium-independent phospholipid phosphatase (PubMed:10359651, PubMed:8663293). Insensitive to N-ethylmaleimide (PubMed:10359651).
  Location: Cell membrane; Multi-pass membrane protein. Apical cell membrane; Multi-pass membrane protein. Membrane raft; Multi-pass membrane protein. Membrane, caveola; Multi-pass membrane protein
  Function: Magnesium-independent phospholipid phosphatase of the plasma membrane that catalyzes the dephosphorylation of a variety of glycerolipid and sphingolipid phosphate esters including phosphatidate/PA, lysophosphatidate/LPA, diacylglycerol pyrophosphate/DGPP, sphingosine 1-phosphate/S1P and ceramide 1-phosphate/C1P (PubMed:10359651, PubMed:8663293). Also acts on N-oleoyl ethanolamine phosphate/N-(9Z-octadecenoyl)-ethanolamine phosphate, a potential physiological compound (By similarity). Through its extracellular phosphatase activity allows both the hydrolysis and the cellular uptake of these bioactive lipid mediators from the milieu, regulating signal transduction in different cellular processes (PubMed:10359651). It is for instance essential for the extracellular hydrolysis of S1P and subsequent conversion into intracellular S1P (By similarity). Involved in the regulation of inflammation, platelets activation, cell proliferation and migration among other processes (By similarity). May also have an intracellular activity to regulate phospholipid-mediated signaling pathways (PubMed:17057224).
  Evidence for the pathway: experimental (PMID:10359651, PMID:8663293)
Member: Phospholipid phosphatase 2, gene Plpp2, UniProt Q8K593, EC 3.1.3.-, 3.1.3.4
  a 1,2-diacyl-sn-glycero-3-phosphate + H2O => a 1,2-diacyl-sn-glycerol + phosphate [RHEA:27429]
  1,2-dihexadecanoyl-sn-glycero-3-phosphate + H2O => 1,2-dihexadecanoyl-sn-glycerol + phosphate [RHEA:43236]
  1,2-di-(9Z-octadecenoyl)-sn-glycero-3-phosphate + H2O => 1,2-di-(9Z-octadecenoyl)-sn-glycerol + phosphate [RHEA:43244]
  a monoacyl-sn-glycero-3-phosphate + H2O => a monoacylglycerol + phosphate [RHEA:46736]
  (9Z)-octadecenoyl-sn-glycero-3-phosphate + H2O => (9Z-octadecenoyl)-glycerol + phosphate [RHEA:50884]
  sphing-4-enine 1-phosphate + H2O => sphing-4-enine + phosphate [RHEA:27518]
  an N-acylsphing-4-enine 1-phosphate + H2O => an N-acylsphing-4-enine + phosphate [RHEA:33743]
  N-(octanoyl)-sphing-4-enine-1-phosphate + H2O => N-octanoylsphing-4-enine + phosphate [RHEA:62040]
  N-(9Z-octadecenoyl)-ethanolamine phosphate + H2O => N-(9Z-octadecenoyl) ethanolamine + phosphate [RHEA:62160]
  Regulation: Magnesium-independent phospholipid phosphatase. Insensitive to N-ethylmaleimide.
  Location: Membrane; Multi-pass membrane protein. Cell membrane; Multi-pass membrane protein. Early endosome membrane; Multi-pass membrane protein. Endoplasmic reticulum membrane; Multi-pass membrane protein
  Function: Magnesium-independent phospholipid phosphatase that catalyzes the dephosphorylation of a variety of glycerolipid and sphingolipid phosphate esters including phosphatidate/PA, lysophosphatidate/LPA, sphingosine 1-phosphate/S1P and ceramide 1-phosphate/C1P. Has no apparent extracellular phosphatase activity and therefore most probably acts intracellularly. Also acts on N-oleoyl ethanolamine phosphate/N-(9Z-octadecenoyl)-ethanolamine phosphate, a potential physiological compound. Through dephosphorylation of these bioactive lipid mediators produces new bioactive compounds and may regulate signal transduction in different cellular processes (By similarity). Indirectly regulates, for instance, cell cycle G1/S phase transition through its phospholipid phosphatase activity (PubMed:16467304).
  Evidence for the pathway: by similarity
Member: Phospholipid phosphatase 3, gene Plpp3, UniProt P97544, EC 3.1.3.-, 3.1.3.4
  a 1,2-diacyl-sn-glycero-3-phosphate + H2O => a 1,2-diacyl-sn-glycerol + phosphate [RHEA:27429]
  1,2-dihexadecanoyl-sn-glycero-3-phosphate + H2O => 1,2-dihexadecanoyl-sn-glycerol + phosphate [RHEA:43236]
  1,2-di-(9Z-octadecenoyl)-sn-glycero-3-phosphate + H2O => 1,2-di-(9Z-octadecenoyl)-sn-glycerol + phosphate [RHEA:43244]
  a monoacyl-sn-glycero-3-phosphate + H2O => a monoacylglycerol + phosphate [RHEA:46736]
  (9Z)-octadecenoyl-sn-glycero-3-phosphate + H2O => (9Z-octadecenoyl)-glycerol + phosphate [RHEA:50884]
  sphing-4-enine 1-phosphate + H2O => sphing-4-enine + phosphate [RHEA:27518]
  an N-acylsphing-4-enine 1-phosphate + H2O => an N-acylsphing-4-enine + phosphate [RHEA:33743]
  N-(octanoyl)-sphing-4-enine-1-phosphate + H2O => N-octanoylsphing-4-enine + phosphate [RHEA:62040]
  N-(9Z-octadecenoyl)-ethanolamine phosphate + H2O => N-(9Z-octadecenoyl) ethanolamine + phosphate [RHEA:62160]
  Regulation: Magnesium-independent phospholipid phosphatase. Insensitive to N-ethylmaleimide. Inhibited by sphingosine, zinc ions and modestly by propanolol.
  Location: Cell membrane; Multi-pass membrane protein. Basolateral cell membrane; Multi-pass membrane protein. Endoplasmic reticulum membrane; Multi-pass membrane protein. Endoplasmic reticulum-Golgi intermediate compartment membrane; Multi-pass membrane protein. Golgi apparatus membrane; Multi-pass membrane protein. Golgi apparatus, trans-Golgi network membrane; Multi-pass membrane protein. Membrane raft; Multi-pass membrane protein
  Evidence for the pathway: by similarity
